Impact of the ketogenic diet on body fat, muscle mass, and exercise performance: a review
Impact of the ketogenic diet on body fat, muscle mass, and exercise performance: a review. Nana Chung, et al. Phys Act Nutr. 2023 Dec;27(4). PMC10844723, F1

Metabolic Pathway of the Ketogenic Diet
